KdpR - Desulfovibrionales
Desulfovibrionales, RegPrecise 3

Biological process: Potassium homeostasis
Effector: KdpS, sensor histidine kinase
Regulator family: Fis
Regulator type: Transcription factor
Regulation mode: activator
Genomes: Desulfovibrio vulgaris Hildenborough (7 genes); Desulfovibrio vulgaris str. Miyazaki F (7 genes)
Most common sites: GTTACATTTTGTAAC, CTTTCATTTTGATAC, ATTACAAAATGAAAT, GTTGCAAAAGGTAAT

Regulated gene orthologs, most conserved first:
- kdpF (K+-transporting ATPase, F subunit): 2 of 2 genomes (DVU3339.1, DvMF_2578)
- kdpA (Potassium-transporting ATPase A chain (EC 3.6.3.12) (TC 3.A.3.7.1)): 2 of 2 genomes (DVU3339, DvMF_2577)
- kdpB (Potassium-transporting ATPase B chain (EC 3.6.3.12) (TC 3.A.3.7.1)): 2 of 2 genomes (DVU3338, DvMF_2576)
- kdpC (Potassium-transporting ATPase C chain (EC 3.6.3.12) (TC 3.A.3.7.1)): 2 of 2 genomes (DVU3337, DvMF_2575)
- kdpD (Osmosensitive K+ channel histidine kinase KdpD (EC 2.7.3.-)): 2 of 2 genomes (DVU3336, DvMF_2574)
- kdpS (PAS/PAC sensor signal transduction histidine kinase): 2 of 2 genomes (DVU3335, DvMF_2573)
- kdpR (two component, sigma54 specific, transcriptional regulator, Fis family): 2 of 2 genomes (DVU3334, DvMF_2572)
